Pathway: selenocysteinyl-tRNA(Sec) biosynthesis
Organism: Mycoplasmoides pneumoniae (strain ATCC 29342 / M129 / Subtype 1) (Mycoplasma pneumoniae)

Class: Aminoacyl-tRNA biosynthesis

Sub-pathway: L-seryl-tRNA(Sec) from L-serine and tRNA(Sec)
Step 1 of 1: Serine--tRNA ligase, gene serS (MPN_005), UniProt P75107, EC 6.1.1.11
  tRNA(Ser) + L-serine + ATP = L-seryl-tRNA(Ser) + AMP + diphosphate + H(+) [RHEA:12292]
  tRNA(Sec) + L-serine + ATP = L-seryl-tRNA(Sec) + AMP + diphosphate + H(+) [RHEA:42580]
  Location: Cytoplasm
  Evidence for the pathway: by sequence model
